Ortholog: cortistatin
KEGG ortholog K05238
Symbol: CORT

Pathways
Neuroactive ligand-receptor interaction (map04080)

Genes in model organisms
Homo sapiens (human): CORT
Mus musculus (house mouse): Cort
Rattus norvegicus (rat): Cort
Danio rerio (zebrafish): sst6.1
